# USP9X
Organism: Homo sapiens
Modification: deubiquitination
Protein name: Ubiquitin carboxyl-terminal hydrolase 9X

Substrates and sites (the sources may list a subunit or partner of the modifying enzyme):
- SMAD4: Lys519 [SIGNOR; PMID 19135894, 20016939, 22298955]